# Probable palmitoyltransferase ZDHHC19 (gene ZDHHC19, UniProt Q8WVZ1, HMDBP12019, locus 3q29); also called Zinc finger DHHC domain-containing protein 19, DHHC-19

Organism: Homo sapiens
EC: 2.3.1.225

## Reactions
Palmityl-CoA +protein-cysteine = S-palmitoyl protein+ Coenzyme A + protein-cysteine = S-palmitoyl protein (experimental data)

## Associated metabolites
Palmityl-CoA; Coenzyme A

## Gene Ontology
Cellular component: integral to membrane
Molecular function: metal ion binding; zinc ion binding; transferase activity, transferring acyl groups